Automatic matches of the figure's words to Homo sapiens gene names (unchecked): NF1, EGF, EGFR, PDK1, MTOR, PTEN

Caption: Distinct activities of the MAPK and PI3K pathways and suggestive treatment approaches in NF1-mutant (NF1-MT) colorectal cancer. In the presence of inactivating NF1 mutations, activated RAS constructively promotes both the MAPK pathway and the parallel PI3K pathway. NF1-MT tumors more frequently harbor mutations of PIK3CA (25.0% vs 16.7%) and PTEN (24.0% vs 4.2%) than NF1-wild type (NF1-WT) tumors, which may contribute to activation of the PI3K pathway. It is possible that these molecular backgrounds underlie resistance to EGFR-targeted therapies in NF1-MT tumors. Although MEK inhibitors can only inhibit the MAPK pathway, a combination with PI3K/AKT inhibitors may be more efficient because such treatments can also block the parallel PI3K pathway of escape from MEK inhibition in NF1-MT tumors.
Paper: Molecular characteristics and clinical outcomes of patients with Neurofibromin 1-altered metastatic colorectal cancer. Hiroyuki Arai, et al. Oncogene. ;41(2):260-267. PMC8738154, F5
Pathway figure: Molecular characteristics and clinical outcomes of patients with Neurofibromin 1-altered metastatic colorectal cancer
